# Fucose mutarotase (gene FUOM, UniProt A2VDF0, HMDBP11738, locus 10q26.3)

Organism: Homo sapiens
EC: 5.1.3.29
Specific function: Involved in the interconversion between alpha- and beta-L-fucoses. L-Fucose (6-deoxy-L-galactose) exists as alpha-L-fucose (29.5%) and beta-L-fucose (70.5%), the beta-form is metabolized through the salvage pathway. GDP-L-fucose formed either by the de novo or salvage pathways is transported into the endoplasmic reticulum, where it serves as a substrate for N- and O-glycosylations by fucosyltransferases. Fucosylated structures expressed on cell surfaces or secreted in biological fluids are believed to play a critical role in cell-cell adhesion and recognition processes.
Domains: RbsD_FucU (PF05025)

## Reactions
L-Fucose = beta-L-Fucose (experimental data)

## Associated metabolites
L-Fucose; beta-L-Fucose

## Gene Ontology
Biological process: fucose metabolic process
Molecular function: fucose binding; racemase and epimerase activity, acting on carbohydrates and derivatives